MNXR141532: L-galactonolactone dehydrogenase

Reaction: L-galactono-1,4-lactone (MNXM1105119) + 1,4-benzoquinone (MNXM740100) = H(+) (MNXM1) + hydroquinone (MNXM376) + L-ascorbate (MNXM727871)
Mass and charge balanced.
Compounds:
- L-galactono-1,4-lactone (MNXM1105119; chebi:17464), C6H10O6, charge 0, SMILES O=C1O[C@H]([C@@H](O)CO)[C@@H](O)[C@@H]1O
- 1,4-benzoquinone (MNXM740100; chebi:16509), C6H4O2, charge 0, SMILES O=C1C=CC(=O)C=C1
- H(+) (MNXM1; mnx:PROTON), H, charge 1, SMILES [H+]
- hydroquinone (MNXM376; chebi:17594), C6H6O2, charge 0, SMILES OC1=CC=C(O)C=C1
- L-ascorbate (MNXM727871; chebi:38290), C6H7O6, charge -1, SMILES O=C1O[C@H]([C@@H](O)CO)C([O-])=C1O
EC numbers: 1.3.2.3 (L-galactonolactone dehydrogenase)

The same reaction in each source database:
- SABIO-RK 12319: L-Galactono-1,4-lactone + 1,4-Benzoquinone = L-Ascorbate + Hydroquinone
